Participants:
- beta-D-glucosyl-(1<->1')-N-hexadecanoylsphinganine [β-D-glucosyl-(1↔1')-N-hexadecanoylsphinganine]: CHEBI:84782; formula C40H79NO8, charge 0; SMILES CCCCCCCCCCCCCCCC(=O)N[C@@H](CO[C@@H]1O[C@H](CO)[C@@H](O)[C@H](O)[C@H]1O)[C@H](O)CCCCCCCCCCCCCCC
- H2O [water]: CHEBI:15377; formula H2O, charge 0; SMILES O
- N-hexadecanoylsphinganine: CHEBI:67042; formula C34H69NO3, charge 0; SMILES CCCCCCCCCCCCCCCC(=O)N[C@@H](CO)[C@H](O)CCCCCCCCCCCCCCC
- beta-D-glucose [β-D-glucose]: CHEBI:15903; formula C6H12O6, charge 0; SMILES OC[C@H]1O[C@@H](O)[C@H](O)[C@@H](O)[C@@H]1O
Reaction SMILES (left to right): CCCCCCCCCCCCCCCC(=O)N[C@@H](CO[C@@H]1O[C@H](CO)[C@@H](O)[C@H](O)[C@H]1O)[C@H](O)CCCCCCCCCCCCCCC.[H]O[H]>>CCCCCCCCCCCCCCCC(=O)N[C@@H](CO)[C@H](O)CCCCCCCCCCCCCCC.OC[C@H]1O[C@@H](O)[C@H](O)[C@@H](O)[C@@H]1O
Status: approved, chemically balanced.

Enzymes curated in Swiss-Prot (4 proteins, 4 organisms):
- Rattus norvegicus (Rat): Lct, Lactase/phlorizin hydrolase (Q02401; physiological direction left-to-right; experimental; PMID:4752949)
- Homo sapiens (Human): LCT, Lactase/phlorizin hydrolase (P09848; physiological direction left-to-right; by similarity)
- Oryctolagus cuniculus (Rabbit): LCT, Lactase/phlorizin hydrolase (P09849; physiological direction left-to-right; by similarity)
- Ovis aries (Sheep): LCT, Lactase/phlorizin hydrolase (W5PLZ6; physiological direction left-to-right; by similarity)

Literature: PMID:11106409, PMID:4752949

These participants make up RHEA:69711: beta-D-glucosyl-(1<->1')-N-hexadecanoylsphinganine + H2O = N-hexadecanoylsphinganine + beta-D-glucose
Comment: Published in: "The configurations at the anomeric carbon of the reaction products of some digestive carbohydrases." Semenza, G., Curtius, H.-C., Raunhardt, O. & Muller, M. (1969) Carbohydr. Res.10, 417-428.
